# ABC-type Fe3+ transporter
EC 7.2.2.7
Class: Translocases > Catalysing the translocation of inorganic cations > Linked to the hydrolysis of a nucleoside triphosphate
Systematic name: ATP phosphohydrolase (ABC-type, Fe3+-transporting)
Also called: Fe3+-transporting ATPase

Reaction
ATP + H2O + Fe3+-[iron-binding protein][side 1] = ADP + phosphate + Fe3+[side 2] + [iron-binding protein][side 1]

Substrates
ATP; H2O; Fe3+-[iron-binding protein][side 1]

Products
ADP; phosphate; Fe3+[side 2]; [iron-binding protein][side 1]

Comment
ATP-binding cassette (ABC) type transporter, characterized by the presence of two similar ATP-binding domains. A bacterial enzyme that interacts with a periplasmic iron-binding protein to imports Fe3+ ions into the cytoplasm.

Orthologs
iron(III) transport system ATP-binding protein (afuC, fbpC, K02010): E. coli afuC

History
EC 7.2.2.7 created 2000 as EC 3.6.3.30, transferred 2018 to EC 7.2.2.7

References
Angerer A et al. Iron transport systems of Serratia marcescens. J Bacteriol 174:1378-87 (1992) PMID:1531225
Kuan G et al. Phylogenetic analyses of the ATP-binding constituents of bacterial extracytoplasmic receptor-dependent ABC-type nutrient uptake permeases. Res Microbiol 146:271-8 (1995) PMID:7569321
Saier MH Jr. Molecular phylogeny as a basis for the classification of transport proteins from bacteria, archaea and eukarya. Adv Microb Physiol 40:81-136 (1998) PMID:9889977
Khun HH et al. A Neisseria meningitidis fbpABC mutant is incapable of using nonheme iron for growth. Infect Immun 66:2330-6 (1998) PMID:9573125
